MNXR183070: reaction in the MetaNetX namespace

Reaction: GDP (MNXM1103285) + III3,IV2Fuc-nLc4Cer (MNXM735732) = GDP-L-fucose (MNXM1106004) + IV2Fuc-nLc4Cer (MNXM735737)
Not balanced or not checked.
Compounds:
- GDP (MNXM1103285; chebi:58189), C10H12N5O11P2, charge -3, SMILES NC1=NC2=C(N=CN2[C@@H]2O[C@H](COP(=O)([O-])OP(=O)([O-])[O-])[C@@H](O)[C@H]2O)C(=O)N1
- III3,IV2Fuc-nLc4Cer (MNXM735732; seedM:cpd21544)
- GDP-L-fucose (MNXM1106004; seedM:cpd00272), C16H23N5O15P2, charge -2, SMILES C[C@@H]1O[C@@H](OP(=O)([O-])OP(=O)([O-])OC[C@H]2O[C@@H](N3C=NC4=C3N=C(N)NC4=O)[C@H](O)[C@@H]2O)[C@@H](O)[C@H](O)[C@@H]1O
- IV2Fuc-nLc4Cer (MNXM735737; seedM:cpd21543)

The same reaction in each source database:
- ModelSEED rxn39605: GDP-L-fucose + IV2Fuc-nLc4Cer = GDP + III3,IV2Fuc-nLc4Cer
